MNXR198031: coenzyme gamma-F420-2:alpha-L-glutamate ligase

Reaction: oxidized coenzyme F420-2 (MNXM1364226) + ATP (MNXM3) + L-glutamate (MNXM741173) = oxidized factor alpha-420-3 (MNXM1372103) + H(+) (MNXM1) + ADP (MNXM40333) + phosphate (MNXM9)
Mass and charge balanced.
EC numbers: 6.3.2.32 (coenzyme gamma-F420-2:alpha-L-glutamate ligase)

The same reaction in each source database:
- MetaCyc RXN-8087: oxidized factor 420-2 + L-glutamate + ATP => H+ + oxidized factor alpha-420-3 + ADP + phosphate
